Erythromycin Anti-Bacterial Action Pathway (SMP0126741)

Organism: Homo sapiens
Category: Metabolite Pathway / Drug Action

Description
Erythromycin is a macrolide antibiotic used to treat bacterial infection, it binds to 23s ribosomal RNA which is part of the 50s subunit. Due to the binding, it inhibits the assembly of the 50s ribosomal subunit which is necessary for protein synthesis. It is administered orally and diffuses throughout the body. It is metabolized into N-desmethylerthromycin by the CYP3A4 enzyme during first-pass metabolism. Erythromycin should be taken on an empty stomach at least 30 minutes to 2 hours prior to a meal in order to increase absorption. Products that contain grapefruit should be avoided.

Compounds and other labels in the diagram
Bacterial Ribosome; Erythromycin; Protein

References
PMID 11294369, PMID 12789122, PMID 7429008